RHEA:25351: L-cysteinyl-tRNA(Pro)

Enzyme classification: EC 3.6.1.n2, L-cysteinyl-tRNA(Pro)
Equation: L-cysteinyl-tRNA(Pro) + H2O = tRNA(Pro) + L-cysteine + H(+)
Left side:
- L-cysteinyl-tRNA(Pro): GENERIC:9701; reactive part 3'-(L-cysteinyl)adenylyl group (CHEBI:78517)
- H2O [water]: CHEBI:15377; formula H2O, charge 0; SMILES O
Right side:
- tRNA(Pro): GENERIC:9702; reactive part AMP 3'-end residue (CHEBI:78442)
- L-cysteine [L-cysteine zwitterion]: CHEBI:35235; formula C3H7NO2S, charge 0; SMILES [NH3+][C@@H](CS)C(=O)[O-]
- H(+) [hydron]: CHEBI:15378; formula H, charge 1; SMILES [H+]
Reaction SMILES (left to right): *P(=O)([O-])OC[C@H]1O[C@@H](N2C=NC3=C2N=CN=C3N)[C@H](O)[C@@H]1OC(=O)[C@@H]([NH3+])CS.[H]O[H]>>*P(=O)([O-])OC[C@H]1O[C@@H](N2C=NC3=C(N)N=CN=C32)[C@H](O)[C@@H]1O.[NH3+][C@@H](CS)C(=O)[O-].[H+]
Status: approved, chemically balanced.
Gene Ontology function: GO:0043907 Cys-tRNA(Pro) deacylase activity
Cross-references: MetaCyc RXN-21077

Literature: PMID:15322138, PMID:23185990, PMID:16087664, PMID:15886196
